Vitamins and Cofactor Biosynthesis in an organism that the file does not name
Subsystem of Published model iCB925, a genome-scale metabolic model of an organism that the file does not name. It holds 4 reactions and 4 genes.
The model file names no subsystems; reactions are grouped by the subsystem or pathway that their identifiers have in BiGG, VMH, KEGG or MetaCyc, so a group may be only a fragment of its pathway.

1. Adenosylcobinamide-phosphate synthase (ADCPS2), EC 6.3.1.10
   adcobhex + applp + atp -> adocbip + adp + h + pi  (cytoplasm)
   Genes: Cbei_1268

2. Precorrin-4 C11-methyltransferase (CPC4MT), EC 2.1.1.133
   amet + copre4 <-> ahcys + copre5 + h  (cytoplasm)
   Genes: Cbei_2316

3. Precorrin-8X methylmutase (CPC8MM), EC 5.4.99.60
   copre8 <-> cobya  (cytoplasm)
   Genes: Cbei_2311

4. Sirohydrochlorin cobaltochelatase (SHCHCC), EC 4.99.1.3
   cobalt2 + dscl -> copre2 + 3 h  (cytoplasm)
   Genes: Cbei_2309

Genes: Cbei_1268, Cbei_2316, Cbei_2311, Cbei_2309